Type: protein
Organism: Homo sapiens

Curated causal relations that act on it:
PDE4DIP (Myomegalin) up-regulates [this protein] by binding.
  Evidence (PMID 21569246; Homo sapiens): Mmgl acts as a dual-specific akap by anchoring pka regulatory isoforms r1a and r2a.

[this protein] ([this protein]) up-regulates the activity of [this protein] by phosphorylation at Ser99 (SRFNRRVsVCAETYN).
  Evidence (PMID 6293815; in vitro): RII subunit containing the 'autophosphorylation' site (Ser-95)

3',5'-cyclic AMP (small molecule) down-regulates the activity of [this protein] by chemical inhibition.
  Evidence (PMID 26687711; Homo sapiens): Inactive PKA exists as a holoenzyme, comprised of two regulatory (R) subunits and two catalytic subunits . In the presence of cAMP, the holoenzyme becomes active by binding two cAMP molecules cooperatively to each R subunit, resulting in a conformational change in the R subunits, thus releasing the two C subunits to phosphorylate downstream targets

PJA2 (E3 ubiquitin-protein ligase Praja-2) destabilizes [this protein] by polyubiquitination.
  Evidence (PMID 21423175; Homo sapiens, HEK-293 cell): Praja2 controls the stability of PKA regulatory subunits. Praja2 ubiquitylates RIIα/β subunits. Subunits

Regulated entity: PRKAR2A
Identifier: P13861
Protein name: cAMP-dependent protein kinase type II-alpha regulatory subunit